hsa-miR-4733-3p
Homo sapiens, miRTarBase

Content: experimentally tested microRNA to target interactions; genes are those of the organism named

Weak evidence from HITS-CLIP, PMID 19536157 (15):
- MRM2 (mitochondrial rRNA methyltransferase 2)
- FADS3 (fatty acid desaturase 3)
- ZNF154 (zinc finger protein 154)
- PDIK1L (PDLIM1 interacting kinase 1 like)
- ICOSLG (inducible T cell costimulator ligand)
- CTC1 (CST telomere replication complex component 1)
- SEPTIN4 (septin 4)
- SNU13 (small nuclear ribonucleoprotein 13)
- TRIM67 (tripartite motif containing 67)
- PRKAB1 (protein kinase AMP-activated non-catalytic subunit beta 1)
- TEDC1 (tubulin epsilon and delta complex 1)
- EPHA4 (EPH receptor A4)
- TBC1D22B (TBC1 domain family member 22B)
- ATP2A2 (ATPase sarcoplasmic/endoplasmic reticulum Ca2+ transporting 2)
- HRNR (hornerin)

Weak evidence from HITS-CLIP, PMID 23313552 (12):
- CBX2 (chromobox 2)
- CHEK1 (checkpoint kinase 1)
- CNBP (CCHC-type zinc finger nucleic acid binding protein)
- DBT (dihydrolipoamide branched chain transacylase E2)
- INMT (indolethylamine N-methyltransferase)
- PRY (PTPN13 like Y-linked)
- PRY2 (PTPN13 like Y-linked 2)
- REPIN1 (replication initiator 1)
- SEC31A (SEC31 homolog A, COPII component)
- STX12 (syntaxin 12)
- TRIOBP (TRIO and F-actin binding protein)
- TSC22D2 (TSC22 domain family member 2)

Weak evidence from HITS-CLIP, PMID 23824327 (12):
- BRMS1L (BRMS1 like transcriptional repressor)
- DNAH17 (dynein axonemal heavy chain 17)
- IGFBP5 (insulin like growth factor binding protein 5)
- ZNF106 (zinc finger protein 106)
- SLC38A5 (solute carrier family 38 member 5)
- RHCG (Rh family C glycoprotein)
- MOCOS (molybdenum cofactor sulfurase)
- TMEM250 (transmembrane protein 250)
- GABPB1 (GA binding protein transcription factor subunit beta 1)
- SERBP1 (SERPINE1 mRNA binding protein 1)
- ANTXR1 (ANTXR cell adhesion molecule 1)
- TNFRSF9 (TNF receptor superfamily member 9)

Weak evidence from HITS-CLIP, PMID 27418678 (3):
- ZNF417 (zinc finger protein 417)
- ZC2HC1C (zinc finger C2HC-type containing 1C)
- GABPB2 (GA binding protein transcription factor subunit beta 2)

Weak evidence from PAR-CLIP, PMID 20371350 (4):
- DLC1 (DLC1 Rho GTPase activating protein)
- ZNF195 (zinc finger protein 195)
- ZNF525 (zinc finger protein 525)
- ZNF780A (zinc finger protein 780A)

Weak evidence from PAR-CLIP, PMID 21572407 (1):
- PRUNE2 (prune homolog 2 with BCH domain)

Weak evidence from PAR-CLIP, PMID 22012620 (9):
ACTN4, GPR26, IRF2BP2, MCUR1, MED28, PHACTR2, PRXL2A, SLAIN2, VAV3

Weak evidence from PAR-CLIP, PMID 22291592 (1):
- TMEM237 (transmembrane protein 237)

Weak evidence from PAR-CLIP, PMID 23446348 (9):
- GPX1 (glutathione peroxidase 1)
- RFT1 (RFT1 glycolipid translocator homolog)
- CCDC86 (coiled-coil domain containing 86)
- TLK2 (tousled like kinase 2)
- ZFP69B (ZFP69 zinc finger protein B)
- ANKRD23 (ankyrin repeat domain 23)
- ZNF781 (zinc finger protein 781 (pseudogene))
- SURF4 (surfeit 4)
- VSIG2 (V-set and immunoglobulin domain containing 2)

Weak evidence from PAR-CLIP, PMID 23592263 (22):
AGAP1, AMD1, ATG7, BBC3, BCAT1, BTG2, C1QTNF6, CALM3, CDC25B, CDCA3, COMMD2, DDX19B, DUSP2, EVI5L, FOS, LINC02691, MAZ, OR2C3, PRDX5, RPH3AL, TRIM28, TSPAN1

Weak evidence from PAR-CLIP, PMID 23708386 (1):
- NICN1 (nicolin 1, tubulin polyglutamylase complex subunit)

Weak evidence from PAR-CLIP, PMID 24398324 (1):
- UTP4 (UTP4 small subunit processome component)

Weak evidence from PAR-CLIP, PMID 26701625 (8):
- COLGALT1 (collagen beta(1-O)galactosyltransferase 1)
- FMNL3 (formin like 3)
- HMGB1 (high mobility group box 1)
- ID3 (inhibitor of DNA binding 3)
- NCAN (neurocan)
- PPP1R14B (protein phosphatase 1 regulatory inhibitor subunit 14B)
- RHBDD1 (rhomboid domain containing 1)
- SDC4 (syndecan 4)

Weak evidence from PAR-CLIP, PMID 27292025 (5):
ITGA10, TERT, YIF1B, EDC3, NDUFS7
